Data on one enzyme class from the literature (BRENDA) (part 10 of 39)

Substrates and products (continued):
- ethanol + NAD+ -> acetaldehyde + NADH + H+ (the enzyme shows a preference for short-chain alcohols ethanol and 1-propanol); Haloferax volcanii, Haloferax volcanii DSM 3757 [Timpson 2012]
- ethanol + NAD+ -> aldehyde + NADH + H+ (immobilized HLAD shows 100% reaction rate and free HLAD shows about 55% reaction rate with ethanol at pH 8.8 and 30°C); Equus caballus [Cea 2009]
- ethanol + NAD+ <=> acetaldehyde + NADH; Oryza sativa, Macaca mulatta, Equus caballus, Drosophila melanogaster, Rattus norvegicus, Zymomonas mobilis, Aspergillus nidulans, Euglena longa, Sporotrichum pulverulentum, Saccharomyces cerevisiae [Tong 1988, Dafeldecker 1981b, Pietruszko 1982, Ryzewski 1980, Ryzewski 1977, Winberg 1994, Mezey 1983, Kinoshita 1985, Creaser 1985, Morosoli 1974, Rudge 1986, Dickinson 1973, Leskovac 2002]
- ethanol + NAD+ <=> acetaldehyde + NADH (best substrate); Thermomicrobium roseum [Yoon 2002]
- ethanol + NAD+ <=> acetaldehyde + NADH (isomerization of the enzyme-NAD+ complex is the rate-limiting step for acetaldehyde reduction by the wild-type enzyme); Equus caballus [LeBrun 2004]
- ethanol + NAD+ <=> acetaldehyde + NADH (no cooperativity between the 2 active sites of the enzyme); Crocus sativus [Hadizadeh 2004]
- ethanol + NAD+ <=> acetaldehyde + NADH (product: acetaldehyde is the best substrate for isozyme ADH I); Acetobacter pasteurianus, Acetobacter pasteurianus SKU1108 [Chinnawirotpisan 2003]
- ethanol + NAD+ <=> acetaldehyde + NADH (the reduction of acetaldehyde is 4.9fold faster than the oxidation of ethanol); Megalodesulfovibrio gigas [Hensgens 1993]
- ethanol + NAD+ <=> acetaldehyde + NADH (the reduction of acetaldehyde of ADH-MII is about 7times higher than that of the oxidation of ethanol); Candida sp. (in: Saccharomycetales), Candida sp. (in: Saccharomycetales) N-16 [Yabe 1992]
- ethanol + NAD+ <=> acetaldehyde + NADH + H+; Scaptodrosophila lebanonensis, Hordeum vulgare, Meyerozyma guilliermondii, Thermoanaerobacter brockii, Saccharomyces cerevisiae, Flavobacterium frigidimaris, Homo sapiens, Saccharolobus solfataricus, Geobacillus stearothermophilus, Kluyveromyces marxianus, Kluyveromyces marxianus GX-UN120 [Winberg 1986, Mayne 1985, Indrati 1992, Lamed 1980, Kazuoka 2007, Jelski 2008c, Pennacchio 2009, Kirmair 2015, Liang 2014]
- ethanol + NAD+ <=> acetaldehyde + NADH + H+ (100% activity); Scaptodrosophila lebanonensis [Winberg 1986]
- ethanol + NAD+ <=> acetaldehyde + NADH + H+ (12% of the activity with butan-1-ol); Mycobacterium sp. [Takeda 2014]
- ethanol + NAD+ <=> acetaldehyde + NADH + H+ (88% activity compared to cyclohexanol); Thermus sp. [Hoellrigl 2008]
- ethanol + NAD+ <=> acetaldehyde + NADH + H+ (best substrate); Oenococcus oeni [Elleuche 2013]
- ethanol + NAD+ <=> acetaldehyde + NADH + H+ (ethanol is the best substrate); Geobacillus thermodenitrificans [Liu 2009]
- ethanol + NAD+ <=> acetaldehyde + NADH + H+ (no activity with NADP+, in reverse reaction no activity with NADPH); Corynebacterium glutamicum R [Kotrbova-Kozak 2007]
- ethanol + NAD+ <=> acetaldehyde + NADH + H+ (product: 83% of the activity with butan-2-ol); Geobacillus stearothermophilus [Guagliardi 1996]
- ethanol + NAD+ <=> acetaldehyde + NADH + H+ (substrate for isozyme ADH1C, extremely poor substrate for isozyme ADH3); Homo sapiens [Kollock 2008]
- ethanol + NAD+ <=> acetaldehyde + NADH + H+ (substrate for isozyme ADH2); Homo sapiens [Kollock 2008]
- ethanol + NAD+ <=> acetaldehyde + NADH + H+ (substrate for isozyme ADH4); Homo sapiens [Kollock 2008]
- ethanol + NAD+ <=> acetaldehyde + NADH + H+ (the enzyme is highly specific for ethanol with NAD+ as the coenzyme); Natronomonas pharaonis [Cao 2008]
- ethanol + NADP+ -> acetaldehyde + NADPH + H+ (8.5% of the activity with ethanol and NAD+); Picrophilus torridus [Hess 2008]
- ethanol + NADP+ <=> acetaldehyde + NADPH + H+; Thermoanaerobacter brockii, Geobacillus thermodenitrificans, Geobacillus thermodenitrificans NG80-2 [Lamed 1980, Liu 2009]
- ethyl (2,4-dichlorophenyl)(oxo)acetate + NADH + H+ -> ethyl (2R)-(2,4-dichlorophenyl)(hydroxy)acetate + NAD+ (the enzyme catalyzes the reduction of aromatic alpha-ketoesters to the corresponding enantiomerically pure (R)-configured alpha-hydroxyesters); Pyrococcus furiosus [Zhu 2006]
- ethyl (3,5-difluorophenyl)(oxo)acetate + NADH + H+ -> ethyl (2R)-(3,5-difluorophenyl)(hydroxy)acetate + NAD+ (the enzyme catalyzes the reduction of aromatic alpha-ketoesters to the corresponding enantiomerically pure (R)-configured alpha-hydroxyesters); Pyrococcus furiosus [Zhu 2006]
- ethyl (4-bromophenyl)(oxo)acetate + NADH + H+ -> ethyl (2R)-(4-bromophenyl)(hydroxy)acetate + NAD+ (the enzyme catalyzes the reduction of aromatic alpha-ketoesters to the corresponding enantiomerically pure (R)-configured alpha-hydroxyesters); Pyrococcus furiosus [Zhu 2006]
- ethyl (4-chlorophenyl)(oxo)acetate + NADH + H+ -> ethyl (2R)-(4-chlorophenyl)(hydroxy)acetate + NAD+ (the enzyme catalyzes the reduction of aromatic alpha-ketoesters to the corresponding enantiomerically pure (R)-configured alpha-hydroxyesters); Pyrococcus furiosus [Zhu 2006]
- ethyl (4-cyanophenyl)(oxo)acetate + NADH + H+ -> ethyl (2R)-(4-cyanophenyl)(hydroxy)acetate + NAD+ (the enzyme catalyzes the reduction of aromatic alpha-ketoesters to the corresponding enantiomerically pure (R)-configured alpha-hydroxyesters); Pyrococcus furiosus [Zhu 2006]
- ethyl (4-fluorophenyl)(oxo)acetate + NADH + H+ -> ethyl (2R)-(4-fluorophenyl)(hydroxy)acetate + NAD+ (the enzyme catalyzes the reduction of aromatic alpha-ketoesters to the corresponding enantiomerically pure (R)-configured alpha-hydroxyesters); Pyrococcus furiosus [Zhu 2006]
- ethyl (4-methylphenyl)(oxo)acetate + NADH + H+ -> ethyl (2R)-hydroxy(4-methylphenyl)acetate + NAD+ (the enzyme catalyzes the reduction of aromatic alpha-ketoesters to the corresponding enantiomerically pure (R)-configured alpha-hydroxyesters); Pyrococcus furiosus [Zhu 2006]
- ethyl 2-oxopropanoate + NADPH + H+ <=> (R)-ethyl 2-hydroxypropanoate + NADP+ (294& of the activity with acetoin); Thermococcus kodakarensis [Wu 2013]
- ethyl 3,3-dimethyl-2-oxobutanoate + NADH + H+ -> ethyl (2R)-2-hydroxy-3,3-dimethylbutanoate + NAD+ (enantioselectivity of the aliphatic a-ketoester reduction is moderate with the major product is the (S)-enantiomer, 71% enantiomeric excess of ethyl (2S)-2-hydroxy-3,3-dimethylbutanoate); Pyrococcus furiosus [Zhu 2006]
- ethyl 3,3-dimethyl-2-oxobutanoate + NADH + H+ -> ethyl (2S)-2-hydroxy-3,3-dimethylbutanoate + NAD+ (enantioselectivity of the aliphatic a-ketoester reduction is moderate with the major product is the (S)-enantiomer, 71% enantiomeric excess of ethyl (2S)-2-hydroxy-3,3-dimethylbutanoate); Pyrococcus furiosus [Zhu 2006]
- ethyl 3-methyl-2-oxobutanoate + NADH + H+ -> ethyl (2R)-2-hydroxy-3-methylbutanoate + NAD+ (enantioselectivity of the aliphatic a-ketoester reduction is moderate with the major product is the (S)-enantiomer, 44% enantiomeric excess of ethyl (2S)-2-hydroxy-3-methylbutanoate); Pyrococcus furiosus [Zhu 2006]
- ethyl 3-methyl-2-oxobutanoate + NADH + H+ -> ethyl (2S)-2-hydroxy-3-methylbutanoate + NAD+ (enantioselectivity of the aliphatic a-ketoester reduction is moderate with the major product is the (S)-enantiomer, 44% enantiomeric excess of ethyl (2S)-2-hydroxy-3-methylbutanoate); Pyrococcus furiosus [Zhu 2006]
- ethyl 3-methyl-2-oxobutyrate + NADH + H+ -> ? (1-phenyl-1,2-propanedione and ethyl 3-methyl-2-oxobutyrate are the best substrate in the reduction reaction); Sulfolobus acidocaldarius [Pennacchio 2013a]
- ethyl 3-methyl-2-oxobutyrate + NADH + H+ -> ethyl-2-hydroxy-3-methylbutyrate + NAD+ (33% of the activity with phenyl trifluoromethyl ketone); Leifsonia sp. [Inoue 2005]
- ethyl 3-oxo-3-phenylpropanoate + NADH + H+ -> ethyl (3S)-3-hydroxy-3-phenylpropanoate + NAD+ (ethyl (3S)-3-hydroxy-3-phenylpropanoate is produced with 99% enantiomeric excess); Pyrococcus furiosus [Zhu 2006]
- ethyl 3-oxobutanoate + NADH + H+ -> ethyl (3S)-3-hydroxybutanoate + NAD+ (ethyl (3S)-3-hydroxybutanoate is produced with 95% enantiomeric excess); Pyrococcus furiosus [Zhu 2006]
- ethyl 3-oxobutanoate + NADH + H+ -> ethyl 3-hydroxybutanoate + NAD+; Acetobacter aceti, Gluconacetobacter diazotrophicus, Komagataeibacter medellinensis, Aminobacter aminovorans, Acetobacter senegalensis, Komagataeibacter xylinus, Komagataeibacter medellinensis NBRC 3288 [Shah 2018]
- ethyl 3-oxobutanoate + NADH + H+ -> ethyl 3-hydroxybutanoate + NAD+ (309% of the activity with phenyl trifluoromethyl ketone); Leifsonia sp. [Inoue 2005]
- ethyl 3-oxobutanoate + NADH -> ethyl 3-hydroxybutanoate + NAD+; Carboxydothermus hydrogenoformans [Zhou 2013]
- ethyl 3-oxobutyrate + NADH + H+ -> ethyl (S)-3-hydroxybutyrate + NAD+; Saccharomyces cerevisiae [Zhao 2009]
- ethyl 3-oxohexanoate + NADH + H+ -> ethyl (3R)-3-hydroxyhexanoate + NAD+ (ethyl (3R)-3-hydroxyhexanoate is produced with 24% enantiomeric excess); Pyrococcus furiosus [Zhu 2006]
- ethyl 3-oxohexanoate + NADH -> ethyl 3-hydroxyhexanoate + NAD+; Carboxydothermus hydrogenoformans [Zhou 2013]
- ethyl 3-oxopentanoate + NADH + H+ -> ethyl (3S)-3-hydroxypentanoate + NAD+ (ethyl (3S)-3-hydroxypentanoate + NAD+is produced with 60% enantiomeric excess); Pyrococcus furiosus [Zhu 2006]
- ethyl 3-oxopentanoate + NADH -> ethyl 3-hydroxypentanoate + NAD+; Carboxydothermus hydrogenoformans [Zhou 2013]
- ethyl 3-phenyl-3-oxopropanoate + NADH -> ethyl 3-phenyl-3-hydroxypropanoate + NAD+; Carboxydothermus hydrogenoformans [Zhou 2013]
- ethyl 4-bromo-3-oxobutanoate + NADH + H+ -> ethyl 4-bromo-3-hydroxybutanoate (511% of the activity with phenyl trifluoromethyl ketone); Leifsonia sp. [Inoue 2005]
- ethyl 4-chloro-3-oxobutanoate + NADH + H+ -> ethyl (3R)-4-chloro-3-hydroxybutanoate + NAD+ (ethyl (3R)-4-chloro-3-hydroxybutanoate is produced with 4% enantiomeric excess); Pyrococcus furiosus [Zhu 2006]
- ethyl 4-chloro-3-oxobutanoate + NADH + H+ -> ethyl 4-chloro-3-hydroxybutanoate + NAD+ (809% of the activity with phenyl trifluoromethyl ketone); Leifsonia sp. [Inoue 2005]
- ethyl 4-chloro-3-oxobutanoate + NADH + H+ <=> (S)-ethyl-4-chloro-3-hydroxybutanoate + NAD+ (COBE, ADH performs a enantioselective reduction, reacting as an anti-Prelog reductase); Gluconacetobacter diazotrophicus, Komagataeibacter medellinensis, Aminobacter aminovorans, Acetobacter senegalensis, Komagataeibacter xylinus [Shah 2018]
- ethyl 4-chloro-3-oxobutanoate + NADH + H+ <=> (S)-ethyl-4-chloro-3-hydroxybutanoate + NAD+ (COBE, ADH performs a enantioselective reduction, reacting as an anti-Prelog reductase. An enantiomeric excess of 99% is achieved in the process); Acetobacter aceti [Shah 2018]
- ethyl 4-chloroacetoacetate + NADH + H+ -> ? (6.8fold higher activity compared to activity with N-benzyl-3-pyrrolidinone); Devosia riboflavina [Kizaki 2008]
- ethyl 4-chloroacetoacetate + NADH + H+ <=> ethyl 4-chloro-3-hydroxybutanoate + NAD+; [Candida] maris [Kawano 2011]
- ethyl 4-chloroacetoacetate + NADPH -> ? (activity is 1.48fold higher than with 2-hydroxyacetophenone and NADPH); Candida parapsilosis [Nie 2007]
- ethyl 4-methyl-3-oxopentanoate + NADH + H+ -> ethyl (3S)-3-hydroxy-4-methylpentanoate + NAD+ (ethyl (3S)-3-hydroxy-4-methylpentanoate is produced with 16% enantiomeric excess); Pyrococcus furiosus [Zhu 2006]
- ethyl acetoacetate + NADH + H+ -> ? (42.4fold higher activity compared to activity with N-benzyl-3-pyrrolidinone); Devosia riboflavina [Kizaki 2008]
- ethyl acetoacetate + NADH + H+ <=> ethyl 3-hydroxybutanoate + NAD+; [Candida] maris [Kawano 2011]
- ethyl benzoylformate + NADH + H+ -> ? (23% of the activity compared to 1-phenyl-1,2-propanedione); Sulfolobus acidocaldarius [Pennacchio 2013a]
- ethyl benzoylformate + NADH + H+ -> ethyl (R)-(-)-mandelate + NAD+ (95% enantiomeric excess); Thermus thermophilus [Pennacchio 2008]
- ethyl benzoylformate + NADH + H+ <=> ethyl (R)-mandelate + NAD+ (product: 50% enantiomeric excess); Sulfolobus acidocaldarius, Sulfolobus acidocaldarius DSM 639 [Pennacchio 2010a]
- ethyl benzoylformate + NADH -> ? (about 30% of the activity compared to isatin); Sulfolobus acidocaldarius [Pennacchio 2010a]
- ethyl benzoylformate + NADH -> ethyl (R)-mandelate + NAD+ (enantiomeric excess of 99.9%); Carboxydothermus hydrogenoformans [Zhou 2013]
- ethyl oxo(phenyl)acetate + NADH + H+ -> ethyl (2R)-hydroxy(phenyl)acetate + NAD+ (the enzyme catalyzes the reduction of aromatic alpha-ketoesters to the corresponding enantiomerically pure (R)-configured alpha-hydroxyesters); Pyrococcus furiosus [Zhu 2006]
- ethyl oxo(phenyl)acetate + NADH + H+ <=> ethyl hydroxy(phenyl)acetate + NAD+ (100% of the activity with 2,2,2-trifluoroacetophenone); Thermus thermophilus [Pennacchio 2008]
- ethyl pyruvate + NADH + H+ -> ethyl 2-hydroxypropanoate + NAD+ (488% of the activity with phenyl trifluoromethyl ketone); Leifsonia sp. [Inoue 2005]
- ethyl pyruvate + NADH + H+ -> ethyl 2-hydroxypropionate + NAD+ (16% of the activity compared to 1-phenyl-1,2-propanedione); Sulfolobus acidocaldarius [Pennacchio 2013a]
- ethyl pyruvate + NADH + H+ <=> ethyl lactate + NAD+; [Candida] maris [Kawano 2011]
- ethyl pyruvate + NADH -> ? (about 15% of the activity compared to isatin); Sulfolobus acidocaldarius, Sulfolobus acidocaldarius DSM 639 [Pennacchio 2010a]
- ethyl pyruvate + NADH -> ethyl 2-hydroxypropanoate + NAD+; Carboxydothermus hydrogenoformans [Zhou 2013]
- ethyl trifluoroacetoacetate + NADPH + H+ -> 1-ethoxy-2,2,2-trifluoroethanol + NADP+ (4.3% of the activity with 2-hydroxyacetophenone and NADPH); Candida parapsilosis [Nie 2007]
- ethylene glycol + NAD+ -> ? + NADH; Homo sapiens, Meyerozyma guilliermondii, Meyerozyma guilliermondii B10-05 [Wagner 1983, Ditlow 1984, Indrati 1992]
- ethylene glycol + NAD+ -> ? + NADH (class III isoenzyme chi-ADH shows no activity); Homo sapiens [Wagner 1984]
- ethylene glycol + NAD+ -> ? + NADH (no activity); Coturnix coturnix [Nussrallah 1989]
- ethylene glycol + NAD+ -> ? + NADH (oxidized by isoenzyme A2, no activity with isoenzyme B2 and C2); Mus musculus [Algar 1983]
- ethylene glycol + NAD+ <=> ? (poor substrate); Pseudomonas aeruginosa, Pseudomonas aeruginosa PaADH [Levin 2004]
- ethylenglycol + NAD+ <=> ? + NADH; Saccharomyces cerevisiae [Leskovac 2002]
- formaldehyde + NADH + H+ -> methanol + NAD+; Megalodesulfovibrio gigas, Saccharomyces cerevisiae, Saccharomyces cerevisiae BY47420 [Hensgens 1993, Amao 2007, Wang 2017]
- formaldehyde + NADH + H+ -> methanol + NAD+ (activity with ADH I, no activity with ADH II); Zymomonas mobilis [Kinoshita 1985]
- formaldehyde + NADH + H+ <=> methanol + NAD+; Geobacillus thermodenitrificans, Geobacillus thermodenitrificans NG80-2 [Liu 2009]
- formaldehyde + NADH + H+ <=> methanol + NAD+ (reduced by isoenzyme A2, no activity with isoenzyme B2 and C2); Mus musculus [Algar 1983]
- furfural + NADH + H+ -> furfuryl alcohol + NAD+; Saccharomyces cerevisiae, Saccharomyces cerevisiae TMB3000, Saccharomyces cerevisiae BY47420 [Laadan 2014, Wang 2017]
- furfural + NADH + H+ -> furfuryl alcohol + NAD+ (mutant enzyme S109P/L116S/Y294C); Saccharomyces cerevisiae [Laadan 2008]
- furfural + NADH + H+ <=> furfuryl alcohol + NAD+ (activity with enzyme form ADH I, no activity with enzyme form ADH II); Zymomonas mobilis [Kinoshita 1985]
- furfural + NADH + H+ => furfuryl alcohol + NAD+ (low activity); Saccharomyces cerevisiae [Ouyang 2021]
- furfuryl alcohol + NAD+ -> furfural + NADH; Homo sapiens [Wagner 1984]
- furfuryl alcohol + NAD+ <=> furfural + NADH (activity with ADH I, no activity with ADH II); Zymomonas mobilis [Kinoshita 1985]
- glutaraldehyde + NADH + H+ -> ? (70.8fold higher activity compared to activity with N-benzyl-3-pyrrolidinone); Devosia riboflavina [Kizaki 2008]
- glutaraldehyde + NADH + H+ -> ? + NAD+ (best substrate in reduction reaction); Pyrobaculum calidifontis [Ashraf 2017a]
- glycerol + NAD+ -> dihydroxyacetone + NADH + H+; Crocus sativus, Methylorubrum extorquens, Fragaria x ananassa [Hadizadeh 2004, Koutsompogeras 2006]
- glycerol + NAD+ <=> dihydroxyacetone + NADH + H+; Geobacillus thermodenitrificans, Geobacillus thermodenitrificans NG80-2 [Liu 2009]
- glycolaldehyde + NADH + H+ -> glycol + NAD+; Saccharomyces cerevisiae, Saccharomyces cerevisiae BY47420 [Wang 2017]
- glycolaldehyde + NADH + H+ => glycol + NAD+ (low activity); Saccharomyces cerevisiae [Ouyang 2021]
- heptaldehyde + NADH + H+ -> ? + NAD+ (33% activity compared to benzyl alcohol); Pseudomonas putida [Tasaki 2006]
- heptan-2-ol + NAD+ -> heptan-2-one + NADH; Scaptodrosophila lebanonensis [Winberg 1986]
- heptan-4-ol + NAD+ -> heptan-4-one + NADH; Scaptodrosophila lebanonensis [Winberg 1986]
- hexadecan-1-ol + NAD+ <=> hexadecanal + NADH + H+; Geobacillus thermodenitrificans [Liu 2009]
- hexadecanol + NAD+ -> hexadecanal + NADH (very low activity); Oncorhynchus mykiss [Bauermeister 1978]
- hexadecanol + NAD+ -> hexadecanal + NADH + H+ (immobilized HLAD shows about 60% reaction rate and free HLAD shows about 15% reaction rate with hexadecanol compared to ethanol at pH 8.8 and 30°C); Equus caballus [Cea 2009]
- hexaldehyde + NADH + H+ -> 1-hexanol + NAD+ (7% activity compared to benzyl alcohol); Pseudomonas putida [Tasaki 2006]
- hexan-1-ol + acycloNAD+ -> hexanal + acycloNADH + H+ (acycloNAD+ i.e. NAD+-analogue, where the nicotinamide ribosyl moiety has been replaced by the nicotinamide (2-hydroxyethoxy)methyl moiety); Equus caballus [Malver 2014]
- hexan-1-ol + NAD+ -> hexanal + NADH + H+ (77.1% of the activity with butan-1-ol); Kangiella koreensis [Hong 2015]
- hexan-1-ol + NAD+ -> n-hexanal + NADH; Mesocricetus auratus, Scaptodrosophila lebanonensis, Zea mays, Triticum turgidum, Triticum monococcum, Meyerozyma guilliermondii [Keung 1988, Winberg 1986, Lai 1982, Langston 1980, Langston 1979, Indrati 1992, Osterman 1993]
- hexan-1-ol + NAD+ <=> hexanal + NADH + H+; Geobacillus thermodenitrificans [Liu 2009]
- hexan-2-ol + NAD+ -> 2-hexanone + NADH; Scaptodrosophila lebanonensis [Winberg 1986]
- hexanal + NADH + H+ -> 1-hexanol + NAD+ (69.6% of the activity with glutaraldehyde); Pyrobaculum calidifontis [Ashraf 2017a]
- hexanal + NADH + H+ -> hexan-1-ol + NAD+ (16% of the activity with acetoin); Pyrococcus furiosus [Machielsen 2006]
- hexanal + NADH + H+ -> n-hexanol + NAD+ (22.3fold higher activity compared to activity with N-benzyl-3-pyrrolidinone); Devosia riboflavina [Kizaki 2008]
- hexanal + NADH + H+ -> n-hexanol + NAD+ (49% of the activity with acetaldehyde); Cucumis melo [Manriquez 2006]
- hexanal + NADPH + H+ -> 1-hexanone + NADP+ (24% of the activity with NADH); Cucumis melo [Manriquez 2006]
- hexanol + NAD+ -> hexaldehyde + NADH; Mus musculus [Martras 2004b]
- hexanol + NAD+ -> hexanal + NADH; Homo sapiens [Martras 2004b]
- hexanol + NAD+ -> n-hexanal + NADH; Homo sapiens, Equus caballus, Mus musculus, Sporotrichum pulverulentum, Mesocricetus auratus, Alligator mississippiensis [Burnell 1989, Pares 1981, Ryzewski 1977, Algar 1983, Kedishvili 1995, Rudge 1986, Weinhold 1995, Keung 1996, Persson 1993]

Enzyme: EC 1.1.1.1: alcohol dehydrogenase.

References:
[Tong 1988] Tong, W.F.; Lin, S.W. Purification and biochemical properties of rice alcohol dehydrogenase (1988), Bot. Bull. Acad. Sin., 29, 245-253.
[Wagner 1983] Wagner, F.W.; Burger, A.R.; Vallee, B.L. Kinetic properties of human liver alcohol dehydrogenase: oxidation of alcohols by class I isoenzymes (1983), Biochemistry, 22, 1857-1863.
[Ditlow 1984] Ditlow, C.C.; Holmquist, B.; Morelock, M.M.; Vallee, B.L. Physical and enzymatic properties of a class II alcohol dehydrogenase isozyme of human liver: pi-ADH (1984), Biochemistry, 23, 6363-6368.
[Wagner 1984] Wagner, F.W.; Pares, X.; Holmquist, B.; Vallee, B.L. Physical and enzymatic properties of a class III isozyme of human liver alcohol dehydrogenase: chi-ADH (1984), Biochemistry, 23, 2193-2199.
[Burnell 1989] Burnell, J.C.; Li, T.K.; Bosron, W.F. Purification and steady-state kinetic characterization of human liver beta 3 beta 3 alcohol dehydrogenase (1989), Biochemistry, 28, 6810-6815.
[Pares 1981] Pares, X.; Vallee, B.L. New human liver alcohol dehydrogenase forms with unique kinetic characteristics (1981), Biochem. Biophys. Res. Commun., 98, 122-130.
[Dafeldecker 1981b] Dafeldecker, W.P.; Meadow, P.E.; Pares, X.; Vallee, B.L. Simian liver alcohol dehydrogenase: isolation and characterization of isoenzymes from Macaca mulatta (1981), Biochemistry, 20, 6729-6734.
[Pietruszko 1982] Pietruszko, R. Alcohol dehydrogenase from horse liver, steroid-active SS isoenzyme (1982), Methods Enzymol., 89, 429-435.
[Ryzewski 1980] Ryzewski, C.N.; Pietruszko, R. Kinetic mechanism of horse liver alcohol dehydrogenase SS (1980), Biochemistry, 19, 4843-4848.
[Ryzewski 1977] Ryzewski, C.N.; Pietruszko, R. Horse liver alcohol dehydrogenase SS: purification and characterization of the homogenous isoenzyme (1977), Arch. Biochem. Biophys., 183, 73-82.
[Winberg 1994] Winberg, J.O.; McKinley-McKee, J.S. Drosophila melanogaster alcohol dehydrogenase: product-inhibition studies (1994), Biochem. J., 301, 901-909.
[Keung 1988] Keung, W.M. A genuine organ specific alcohol dehydrogenase from hamster testes: isolation, characterization and developmental changes (1988), Biochem. Biophys. Res. Commun., 156, 38-45.
[Algar 1983] Algar, E.M.; Seeley, T.L.; Holmes, R.S. Purification and molecular properties of mouse alcohol dehydrogenase isozymes (1983), Eur. J. Biochem., 137, 139-147.
[Mezey 1983] Mezey, E.; Potter, J.J. Separation and partial characterization of multiple forms of rat liver alcohol dehydrogenase (1983), Arch. Biochem. Biophys., 225, 787-794.
[Kedishvili 1995] Kedishvili, N.Y.; Bosron, W.F.; Stone, C.L.; Hurley, T.D.; Peggs, C.F.; Thomasson, H.R.; Popov, K.M.; Carr, L.G.; Edenberg, H.J.; Li, T.K. Expression and kinetic characterization of recombinant human stomach alcohol dehydrogenase. Active-site amino acid sequence explains substrate specificity copared with liver isozymes (1995), J. Biol. Chem., 270, 3625-3630.
[Bauermeister 1978] Bauermeister, A.; Sargent, J. Purification and properties of an alcohol dehydrogenase from the liver and intestinal caecum of rainbow trout (Salmo gairdnerii) (1978), Biochem. Soc. Trans., 6, 222-224.
[Nussrallah 1989] Nussrallah, B.A.; Dam, R.; Wagner, F.W. Characterization of Coturnix quail liver alcohol dehydrogenase enzymes (1989), Biochemistry, 28, 6245-6251.
[Winberg 1986] Winberg, J.O.; Hovik, R.; McKinley-McKee, J.S.; Juan, E.; Gonzalez-Duarte, R. Biochemical properties of alcohol dehydrogenase from Drosophila lebanonensis (1986), Biochem. J., 235, 481-490.
[Kinoshita 1985] Kinoshita, S.; Kakizono, T.; Kadota, K.; Das, K.; Taguchi, H. Purification of two alcohol dehydrogenases from Zymomonas mobilis and their properties (1985), Appl. Microbiol. Biotechnol., 22, 249-254.
[Lai 1982] Lai, Y.K.; Chandlee, J.M.; Scandalios, J.G. Purification and characterization of three non-allelic alcohol dehydrogenase isoenzymes in maize (1982), Biochim. Biophys. Acta, 706, 9-18.
[Langston 1980] Langston, P.J.; Pace, C.N.; Hart, G.E. Wheat alcohol dehydrogenase iszymes. Purification, characterization, and gene expression (1980), Plant Physiol., 65, 518-522.
[Langston 1979] Langston, P.J.; Hart, G.E.; Pace, C.N. Purification and partial characterization of alcohol dehydrogenase from wheat (1979), Arch. Biochem. Biophys., 196, 611-618.
[Mayne 1985] Mayne, M.G.; Lea, P.J. Properties of three sets of isoenzymes of alcohol dehydrogenase isolated from barley (Hordeum vulgare) (1985), Phytochemistry, 24, 1433-1438.
[Creaser 1985] Creaser, E.H.; Porter, R.L.; Britt, K.A.; Pateman, J.A.; Doy, C.H. Purification and preliminary characterization of alcohol dehydrogenase from Aspergillus nidulans (1985), Biochem. J., 225, 449-454.
[Yabe 1992] Yabe, M.; Shitara, K.; Kawashima, J.; Shinoyama, H.; Ando, A.; Fujii, T. Purification and properties of an alcohol dehydrogenase isozyme from a methanol-using yeast, Candida sp. N-16 (1992), Biosci. Biotechnol. Biochem., 56, 338-339.
[Morosoli 1974] Morosoli, R.; Begin-Heick, N. The partial purification and characterization of cytosol alcohol dehydrogenase from Astasia (1974), Biochem. J., 141, 469-475.
[Rudge 1986] Rudge, J.; Bickerstaff, G.F. Purification and properties of an alcohol dehydrogenase from Sporotrichum pulverulentum (1986), Enzyme Microb. Technol., 8, 120-124.
[Indrati 1992] Indrati, R.; Ohita, Y. Purification and properties of alcohol dehydrogenase from a mutant strain of Candida guilliermondii (1992), Can. J. Microbiol., 38, 953-957.
[Dickinson 1973] Dickinson, F.M.; Monger, G.P. A study of the kinetics and mechanism of yeast alcohol dehydrogenase with a variety of substrates (1973), Biochem. J., 131, 261-270.
[Weinhold 1995] Weinhold, E.G.; Benner, S.A. Engineering yeast alcohol dehydrogenase. Replacing Trp54 by Leu broadens substrate specificity (1995), Protein Eng., 8, 457-461.
[Keung 1996] Keung, W.M. Isolation and characterization of three alcohol dehydrogenase isozymes from Syrian golden hamster (1996), Alcohol. Clin. Exp. Res., 20, 213-220.
[Osterman 1993] Osterman, J.C.; Chiang, Y.; Markwell, J. Characterization of mutation-induced changes in the maize (Zea mays L.) ADH1-1S1108 alcohol dehydrogenase (1993), Biochem. Genet., 31, 497-506.
[Hensgens 1993] Hensgens, C.M.H.; Vonck, J.; van Beeumen, J.; Bruggen, E.F.J.; Hansen, T.A. Purification and characterization of an oxygen-labile, NAD-dependent alcohol dehydrogenase from Desulfovibrio gigas (1993), J. Bacteriol., 175, 2859-2863.
[Persson 1993] Persson, B.; Bergman, T.; Keung, W.M.; Waldenstroem, U.; Holmquist, B.; Vallee, B.L.; Joernvall, H. Basic features of class-I alcohol dehydrogenase variable and constant segments coordinated by inter-class and intra-class variabvility. Conclusions from characterization of the alligator enzyme (1993), Eur. J. Biochem., 216, 49-56.
[Lamed 1980] Lamed, R.; Zeikus, J.G. Ethanol production by thermophilic bacteria: relationship between fermentation product yields of and catabolic enzyme activities in Clostridium thermocellum and Thermoanaerobium brockii (1980), J. Bacteriol., 144, 569-578.
[Hadizadeh 2004] Hadizadeh, M.; Keyhani, E. Detection and kinetic properties of alcohol dehydrogenase in dormant corm of Crocus sativus L (2004), Acta Hortic., 650, 127-139.
[LeBrun 2004] LeBrun, L.A.; Park, D.H.; Ramaswamy, S.; Plapp, B.V. Participation of histidine-51 in catalysis by horse liver alcohol dehydrogenase (2004), Biochemistry, 43, 3014-3026.
[Chinnawirotpisan 2003] Chinnawirotpisan, P.; Matsushita, K.; Toyama, H.; Adachi, O.; Limtong, S.; Theeragool, G. Purification and characterization of two NAD-dependent alcohol dehydrogenases (ADHs) induced in the quinoprotein ADH-deficient mutant of Acetobacter pasteurianus SKU1108 (2003), Biosci. Biotechnol. Biochem., 67, 958-965.
[Yoon 2002] Yoon, S.Y.; Noh, H.S.; Kim, E.H.; Kong, K.H. The highly stable alcohol dehydrogenase of Thermomicrobium roseum: purification and molecular characterization (2002), Comp. Biochem. Physiol. B, 132, 415-422.
[Martras 2004b] Martras, S.; Alvarez, R.; Martinez, S.E.; Torres, D.; Gallego, O.; Duester, G.; Farres, J.; de Lera, A.R.; Pares, X. The specificity of alcohol dehydrogenase with cis-retinoids. Activity with 11-cis-retinol and localization in retina (2004), Eur. J. Biochem., 271, 1660-1670.
[Leskovac 2002] Leskovac, V.; Trivic, S.; Pericin, D. The three zinc-containing alcohol dehydrogenases from bakers' yeast, Saccharomyces cerevisiae (2002), FEMS Yeast Res., 2, 481-494.
[Levin 2004] Levin, I.; Meiri, G.; Peretz, M.; Burstein, Y.; Frolow, F. The ternary complex of Pseudomonas aeruginosa alcohol dehydrogenase with NADH and ethylene glycol (2004), Protein Sci., 13, 1547-1556.
[Inoue 2005] Inoue, K.; Makino, Y.; Itoh, N. Purification and characterization of a novel alcohol dehydrogenase from Leifsonia sp. strain S749: a promising biocatalyst for an asymmetric hydrogen transfer bioreduction (2005), Appl. Environ. Microbiol., 71, 3633-3641.
[Machielsen 2006] Machielsen, R.; Uria, A.R.; Kengen, S.W.; van der Oost, J. Production and characterization of a thermostable alcohol dehydrogenase that belongs to the aldo-keto reductase uperfamily (2006), Appl. Environ. Microbiol., 72, 233-238.
[Kazuoka 2007] Kazuoka, T.; Oikawa, T.; Muraoka, I.; Kuroda, S.; Soda, K. A cold-active and thermostable alcohol dehydrogenase of a psychrotorelant from Antarctic seawater, Flavobacterium frigidimaris KUC-1 (2007), Extremophiles, 11, 257-267.
[Koutsompogeras 2006] Koutsompogeras, P.; Kyriacou, A.; Zabetakis, I. Characterizing NAD-dependent alcohol dehydrogenase enzymes of Methylobacterium extorquens and strawberry (Fragaria x ananassa cv. Elsanta) (2006), J. Agric. Food Chem., 54, 235-242.
[Manriquez 2006] Manriquez, D.; El-Sharkawy, I.; Flores, F.B.; El-Yahyaoui, F.; Regad, F.; Bouzayen, M.; Latche, A.; Pech, J.C. Two highly divergent alcohol dehydrogenases of melon exhibit fruit ripening-specific expression and distinct biochemical characteristics (2006), Plant Mol. Biol., 61, 675-685.
[Tasaki 2006] Tasaki, Y.; Yoshikawa, H.; Tamura, H. Isolation and characterization of an alcohol dehydrogenase gene from the octylphenol polyethoxylate degrader Pseudomonas putida S-5 (2006), Biosci. Biotechnol. Biochem., 70, 1855-1863.
[Nie 2007] Nie, Y.; Xu, Y.; Mu, X.Q.; Wang, H.Y.; Yang, M.; Xiao, R. Purification, characterization, gene cloning, and expression of a novel alcohol dehydrogenase with anti-prelog stereospecificity from Candida parapsilosis (2007), Appl. Environ. Microbiol., 73, 3759-3764.
[Pennacchio 2008] Pennacchio, A.; Pucci, B.; Secundo, F.; La Cara, F.; Rossi, M.; Raia, C.A. Purification and characterization of a novel recombinant highly enantioselective short-chain NAD(H)-dependent alcohol dehydrogenase from Thermus thermophilus (2008), Appl. Environ. Microbiol., 74, 3949-3958.
[Kotrbova-Kozak 2007] Kotrbova-Kozak, A.; Kotrba, P.; Inui, M.; Sajdok, J.; Yukawa, H. Transcriptionally regulated adhA gene encodes alcohol dehydrogenase required for ethanol and n-propanol utilization in Corynebacterium glutamicum R (2007), Appl. Microbiol. Biotechnol., 76, 1347-1356.
[Hess 2008] Hess, M.; Antranikian, G. Archaeal alcohol dehydrogenase active at increased temperatures and in the presence of organic solvents (2008), Appl. Microbiol. Biotechnol., 77, 1003-1013.
[Cao 2008] Cao, Y.; Liao, L.; Xu, X.W.; Oren, A.; Wang, C.; Zhu, X.F.; Wu, M. Characterization of alcohol dehydrogenase from the haloalkaliphilic archaeon Natronomonas pharaonis (2008), Extremophiles, 12, 471-476.
[Amao 2007] Amao, Y.; Watanabe, T. Photochemical and enzymatic synthesis of methanol from formaldehyde with alcohol dehydrogenase from Saccharomyces cerevisiae and water-soluble zinc porphyrin (2007), J. Mol. Catal. B, 44, 27-31.
[Kizaki 2008] Kizaki, N.; Yasohara, Y.; Nagashima, N.; Hasegawa, J. Characterization of novel alcohol dehydrogenase of Devosia riboflavina involved in stereoselective reduction of 3-pyrrolidinone derivatives (2008), J. Mol. Catal. B, 51, 73-80.
[Laadan 2008] Laadan, B.; Almeida, J.R.; Radstroem, P.; Hahn-Haegerdal, B.; Gorwa-Grauslund, M. Identification of an NADH-dependent 5-hydroxymethylfurfural-reducing alcohol dehydrogenase in Saccharomyces cerevisiae (2008), Yeast, 25, 191-198.
[Jelski 2008c] Jelski, W.; Szmitkowski, M. Alcohol dehydrogenase (ADH) and aldehyde dehydrogenase (ALDH) in the cancer diseases (2008), Clin. Chim. Acta, 395, 1-5.
[Zhao 2009] Zhao, Q.; Hou, Y.; Gong, G.H.; Yu, M.A.; Jiang, L.; Liao, F. Characterization of alcohol dehydrogenase from permeabilized brewers yeast cells immobilized on the derived attapulgite nanofibers (2009), Appl. Biochem. Biotechnol., 160, 2287-2299.
[Hoellrigl 2008] Hoellrigl, V.; Hollmann, F.; Kleeb, A.C.; Buehler, K.; Schmid, A. TADH, the thermostable alcohol dehydrogenase from Thermus sp. ATN1: a versatile new biocatalyst for organic synthesis (2008), Appl. Microbiol. Biotechnol., 81, 263-273.
[Cea 2009] Cea, G.; Wilson, L.; Bolivar, J.; Markovits, A.; Illanes, A. Effect of chain length on the activity of free and immobilized alcohol dehydrogenase towards aliphatic alcohols (2009), Enzyme Microb. Technol., 44, 135-138.
[Pennacchio 2009] Pennacchio, A.; Esposito, L.; Zagari, A.; Rossi, M.; Raia, C.A. Role of Tryptophan 95 in substrate specificity and structural stability of Sulfolobus solfataricus alcohol dehydrogenase (2009), Extremophiles, 13, 751-761.
[Kollock 2008] Kollock, R.; Frank, H.; Seidel, A.; Meinl, W.; Glatt, H. Oxidation of alcohols and reduction of aldehydes derived from methyl- and dimethylpyrenes by cDNA-expressed human alcohol dehydrogenases (2008), Toxicology, 245, 65-75.
[Pennacchio 2013a] Pennacchio, A.; Sannino, V.; Sorrentino, G.; Rossi, M.; Raia, C.A.; Esposito, L. Biochemical and structural characterization of recombinant short-chain NAD(H)-dependent dehydrogenase/reductase from Sulfolobus acidocaldarius highly enantioselective on diaryl diketone benzil (2013), Appl. Microbiol. Biotechnol., 97, 3949-3964.
[Pennacchio 2010a] Pennacchio, A.; Giordano, A.; Pucci, B.; Rossi, M.; Raia, C.A. Biochemical characterization of a recombinant short-chain NAD(H)-dependent dehydrogenase/reductase from Sulfolobus acidocaldarius (2010), Extremophiles, 14, 193-204.
[Elleuche 2013] Elleuche, S.; Fodor, K.; Klippel, B.; von der Heyde, A.; Wilmanns, M.; Antranikian, G. Structural and biochemical characterisation of a NAD+-dependent alcohol dehydrogenase from Oenococcus oeni as a new model molecule for industrial biotechnology applications (2013), Appl. Microbiol. Biotechnol., 97, 8963-8975.
[Kawano 2011] Kawano, S.; Yano, M.; Hasegawa, J.; Yasohara, Y. Purification and characterization of an NADH-dependent alcohol dehydrogenase from Candida maris for the synthesis of optically active 1-(pyridyl)ethanol derivatives (2011), Biosci. Biotechnol. Biochem., 75, 1055-1060.
[Zhou 2013] Zhou, S.; Zhang, S.C.; Lai, D.Y.; Zhang, S.L.; Chen, Z.M. Biocatalytic characterization of a short-chain alcohol dehydrogenase with broad substrate specificity from thermophilic Carboxydothermus hydrogenoformans (2013), Biotechnol. Lett., 35, 359-365.
[Timpson 2012] Timpson, L.M.; Liliensiek, A.K.; Alsafadi, D.; Cassidy, J.; Sharkeym M.A.; Liddell, S.; Allers, T.; Paradisi, F. A comparison of two novel alcohol dehydrogenase enzymes (ADH1 and ADH2) from the extreme halophile Haloferax volcanii (2012), Appl. Microbiol. Biotechnol., 97, 195-203.
[Wu 2013] Wu, X.; Zhang, C.; Orita, I.; Imanaka, T.; Fukui, T.; Xing, X.H. Thermostable alcohol dehydrogenase from Thermococcus kodakarensis KOD1 for enantioselective bioconversion of aromatic secondary alcohols (2013), Appl. Environ. Microbiol., 79, 2209-2217.
[Kirmair 2015] Kirmair, L.; Seiler, D.L.; Skerra, A. Stability engineering of the Geobacillus stearothermophilus alcohol dehydrogenase and application for the synthesis of a polyamide 12 precursor (2015), Appl. Microbiol. Biotechnol., 99, 10501-10513.
[Liang 2014] Liang, J.J.; Zhang, M.L.; Ding, M.; Mai, Z.M.; Wu, S.X.; Du, Y.; Feng, J.X. Alcohol dehydrogenases from Kluyveromyces marxianus: heterologous expression in Escherichia coli and biochemical characterization (2014), BMC Biotechnol., 14, 45.
[Guagliardi 1996] Guagliardi, A.; Martino, M.; Iaccarino, I.; De Rosa, M.; Rossi, M.; Bartolucci, S. Purification and characterization of the alcohol dehydrogenase from a novel strain of Bacillus stearothermophilus growing at 70°C (1996), Int. J. Biochem. Cell Biol., 28, 239-246.
[Takeda 2014] Takeda, M.; Anamizu, S.; Motomatsu, S.; Chen, X.; Thapa Chhetri, R. Identification and characterization of a mycobacterial NAD+-dependent alcohol dehydrogenase with superior reduction of diacetyl to (S)-acetoin (2014), Biosci. Biotechnol. Biochem., 78, 1879-1886.
[Hong 2015] Hong, S.H.; Ngo, H.P.; Kang, L.W.; Oh, D.K. Characterization of alcohol dehydrogenase from Kangiella koreensis and its application to production of all-trans-retinol (2015), Biotechnol. Lett., 37, 849-856.
[Malver 2014] Malver, O.; Sebastian, M.J.; Oppenheimer, N.J. Alteration in substrate specificity of horse liver alcohol dehydrogenase by an acyclic nicotinamide analog of NAD(+) (2014), DNA Repair, 23, 95-100.
[Laadan 2014] Laadan, B.; Wallace-Salinas, V.; Carlsson, A.J.; Almeida, J.R.; Radstroem, P.; Gorwa-Grauslund, M.F. Furaldehyde substrate specificity and kinetics of Saccharomyces cerevisiae alcohol dehydrogenase 1 variants (2014), Microb. Cell Fact., 13, 112.
[Wang 2017] Wang, H.; Xiao, D.; Zhou, C.; Wang, L.; Wu, L.; Lu, Y.; Xiang, Q.; Zhao, K.; Li, X.; Ma, M. YLL056C from Saccharomyces cerevisiae encodes a novel protein with aldehyde reductase activity (2017), Appl. Microbiol. Biotechnol., 101, 4507-4520.
[Ashraf 2017a] Ashraf, R.; Rashid, N.; Kanai, T.; Imanaka, T.; Akhtar, M. Pcal_1311, an alcohol dehydrogenase homologue from Pyrobaculum calidifontis, displays NADH-dependent high aldehyde reductase activity (2017), Extremophiles, 21, 1101-1110.
[Zhu 2006] Zhu, D.; Malik, H.; Hua, L. Asymmetric ketone reduction by a hyperthermophilic alcohol dehydrogenase. The substrate specificity, enantioselectivity and tolerance of organic solvents (2006), Tetrahedron Asymmetry, 17, 3010-3014 .
[Shah 2018] Shah, S.; Agera, R.; Sharma, P.; Sunder, A.; Bajwa, H.; James, H.; Gaikaiwari, R.; Wangikar, P. Development of biotransformation process for asymmetric reduction with novel anti-Prelog NADH-dependent alcohol dehydrogenases (2018), Process Biochem., 70, 71-78 .
[Ouyang 2021] Ouyang, Y.; Li, Q.; Kuang, X.; Wang, H.; Wu, J.; Ayepa, E.; Chen, H.; Abrha, G.; Zhang, Z.; Li, X.; Ma, M. YMR152W from Saccharomyces cerevisiae encoding a novel aldehyde reductase for detoxification of aldehydes derived from lignocellulosic biomass (2021), J. Biosci. Bioeng., 131, 39-46 .
[Liu 2009] Liu, X.; Dong, Y.; Zhang, J.; Zhang, A.; Wang, L.; Feng, L. Two novel metal-independent long-chain alkyl alcohol dehydrogenases from Geobacillus thermodenitrificans NG80-2 (2009), Microbiology, 155, 2078-2085 .